AFF1 (ALF transcription elongation factor 1)
Homo sapiens, CollecTRI2

Regulator class: DNA-binding transcription factor
Content: signed links from curated resources and from text mining of abstracts (ExTRI2); counts in brackets are statements of an increase or a decrease

Repressed targets (1):
- SNCA (synuclein alpha): ExTRI2; PMID 25886309

Targets with no sign in the literature, given a positive sign by the database's default rules (1):
- IGF1 (insulin like growth factor 1): ExTRI2; PMID 20007461
